Target: CYBRD1
Organism: Homo sapiens
Identifier: Q53TN4
Protein name: Plasma membrane ascorbate-dependent reductase CYBRD1

Regulation collected from pathway and interaction resources:
1. AR (Androgen receptor) regulates transcription of CYBRD1 [HTRIdb; PMID 20610535]
2. SP1 (Transcription factor Sp1) induces transcription of CYBRD1 [ExTRI, NTNU.Curated; PMID 23814049]
3. Binding partners, no direction known: STX4 [HINT, IntAct; PMID 25910212, 21516116, 25416956]

Intercellular roles and location: intracellular, plasma membrane, transmembrane